Thromboxane B2
Oryctolagus cuniculus, Comparative Toxicogenomics Database, MeSH D013929

Effects on cell and tissue processes:
- Butylated Hydroxyanisole inhibits the reaction [[Oxygen results in increased icosanoid biosynthetic process] which results in increased abundance of Thromboxane B2], in Lung (PMID 1559913)
- [Oxygen results in increased icosanoid biosynthetic process] which results in increased abundance of Thromboxane B2, in Lung (PMID 1559913)
